Caption: Detoxification of xenobiotic through the mercapturic acid synthesis pathway. X, xenobiotic; GS-X, GSH-conjugated version of X; CG-X, cysteinylglycyl-X; C-X, cysteinyl-X; NAC-X, mercapturic acid version of X; -S-X, highly reactive thiol version of X; GST, glutathione S-transferase, γGT, gamma-glutamyl transferase; Pept., peptidase; Import., peptide transporter or cystine/cysteine importer.
Paper: Glutathione S-conjugates as prodrugs to target drug-resistant tumors. Emma E. Ramsay, et al. Front Pharmacol. 2014;5:181. PMC4127970, F1
Pathway figure: Detoxification of xenobiotic through the mercapturic acid synthesis pathway
